# GRK7 (G protein-coupled receptor kinase 7)

Organism: Homo sapiens
Source: iPTMnet

Substrates (phosphorylation sites) (1):
- GRK7 (G protein-coupled receptor kinase 7): S490 (neXtProt); S490 (SIGNOR); PMID 15946941
